Spitzoid tumour;papillary thyroid
Organism: Homo sapiens
Source: CancerGeneCensus, tumour types somatic

Members (3):
- ERC1, GOLGA5, NTRK1